# SLC18A1
Type: protein
Organism: Homo sapiens
Identifier: P54219
Protein name: Chromaffin granule amine transporter

Curated causal relations that act on it:
ketanserin (chemical) down-regulates the activity of SLC18A1 by chemical inhibition.
  Evidence (PMID 8643547; Homo sapiens, CV-1 cell): Reserpine and ketanserin are slightly more potent inhibitors of VMAT2-mediated transport than of VMAT1-mediated transport, whereas tetrabenazine binds to and inhibits only VMAT2.

reserpine (chemical) down-regulates the activity of SLC18A1 by chemical inhibition.
  Evidence (PMID 8643547; Homo sapiens): Reserpine and ketanserin are slightly more potent inhibitors of VMAT2-mediated transport than of VMAT1-mediated transport, whereas tetrabenazine binds to and inhibits only VMAT2.